phosphoglucomutase / phosphopentomutase
KEGG ortholog K15779
Symbol: PGM2
EC: 5.4.2.2, 5.4.2.7

Reactions catalysed:
- D-Glucose 1-phosphate <=> alpha-D-Glucose 6-phosphate (R00959)
- alpha-D-Ribose 1-phosphate <=> D-Ribose 5-phosphate (R01057)
- 2-Deoxy-D-ribose 1-phosphate <=> 2-Deoxy-D-ribose 5-phosphate (R02749)

Pathways:
- Glycolysis / Gluconeogenesis (map00010)
- Pentose phosphate pathway (map00030)
- Galactose metabolism (map00052)
- Purine metabolism (map00230)
- Starch and sucrose metabolism (map00500)
- Amino sugar and nucleotide sugar metabolism (map00520)
- Metabolic pathways (map01100)
- Biosynthesis of secondary metabolites (map01110)
- Microbial metabolism in diverse environments (map01120)
- Biosynthesis of nucleotide sugars (map01250)

Modules:
- UDP-Glc biosynthesis, Glc => UDP-Glc (M00549)
- Glycogen degradation, glycogen => glucose-6P (M00855)

Functional classification:
- Enzymes > 5. Isomerases > 5.4  Intramolecular transferases > 5.4.2  Phosphotransferases (phosphomutases) > 5.4.2.2  phosphoglucomutase (alpha-D-glucose-1,6-bisphosphate-dependent)
- Enzymes > 5. Isomerases > 5.4  Intramolecular transferases > 5.4.2  Phosphotransferases (phosphomutases) > 5.4.2.7  phosphopentomutase

Genes in model organisms:
- Homo sapiens (human): PGM2
- Mus musculus (house mouse): Pgm2
- Drosophila melanogaster (fruit fly): Pgm2b
- Caenorhabditis elegans (nematode): pgm-2
- Rattus norvegicus (rat): Pgm2
- Danio rerio (zebrafish): pgm2

Cross-references:
- GO: 0004614 0008973

References:
- Maliekal P et al. Molecular identification of mammalian phosphopentomutase and glucose-1,6-bisphosphate synthase, two members of the alpha-D-phosphohexomutase family. J Biol Chem 282:31844-51 (2007) doi:10.1074/jbc.M706818200
